Type: protein
Organism: Homo sapiens

Curated causal relations that act on it:
1. DZIP3 (E3 ubiquitin-protein ligase DZIP3) up-regulates the activity of [this protein] by monoubiquitination at Lys119 (IQAVLLPkKTESHHK).
  Evidence (PMID 18206970; Homo sapiens, HEK-293 cell): 2A-HUB catalyzes monoubiquitination of H2A at lysine 119, functioning as a combinatoric component of the repression machinery required for specific gene regulation programs. Thus, 2A-HUB mediates a selective repression of a specific set of chemokine genes in macrophages, critically modulating migratory responses to TLR activation. H2A monoubiquitination acts to prevent FACT recruitment at the transcriptional promoter region, blocking RNA polymerase II release at the early stage of elongation.
2. DCAF1 (DDB1- and CUL4-associated factor 1) up-regulates the activity of [this protein] by phosphorylation at Thr121 (AVLLPKKtESHHKTK).
  Evidence (PMID 24140421; Homo sapiens, DU-145 cell): Here we report that VprBP possesses an intrinsic protein kinase activity and is capable of phosphorylating histone H2A on threonine 120 (H2AT120p) in a nucleosomal context. Functional studies reveal that H2AT120p by VprBP is sufficient to repress chromatin transcription.
3. SLBP (Histone RNA hairpin-binding protein) increases the expression of [this protein] by translation regulation.
  Evidence (PMID 19155325; Homo sapiens, U2-OS cell): Synthesis of mature histone mRNA requires only a single processing reaction: an endonucleolytic cleavage between a conserved stem-loop and a purine-rich downstream element to form the 3' end. The stem-loop binding protein (SLBP) is required for processing, and following processing, histone mRNA is transported to the cytoplasm, where SLBP participates in translation of the histone mRNA We used radiolabeled probes generated by PCR targeting the open reading frame (ORF) to detect histones H2A, H2B, H3, H4, and H1 and used 7SK snRNA as a loading control (Fig. 2A). The abundance of histone H2A, H2B, H3, and H4 mRNAs is reduced to 37% to 70% of control levels in the SLBP knockdown cells when compared to the C2 control.

Regulated entity: H2AC14
Identifier: Q99878
Protein name: Histone H2A type 1-J